Glycan: (Gal)2 (Glc)1 (GlcNAc)1 (Neu5Ac)1
KEGG glycan G10122

[Properties]
* Mass: 998.9
* Composition: (Gal)2 (Glc)1 (GlcNAc)1 (Neu5Ac)1

[Cross-references]
* CCSD
* GlyTouCan: G59432OU
* JCGGDB: JCGG-STR015183
